RPN1 (ribophorin I)
Signalling relations curated in SPIKE. Organism: Homo sapiens.

Interacts with: UBQLN2 (IP) [PMID 16713569]; WSB2 (IP) [PMID 16169070, 16713569]; RBBP4 (IP) [PMID 16169070, 16713569]; SIGIRR (Y2H) [PMID 16169070, 17145710]; DPF1 (IP) [PMID 16169070, 16713569]; IKBKE (Y2H) [PMID 17145710]; GABARAPL2 (Y2H) [PMID 17145710]; DDOST (IP) [PMID 16713569]; RAB5IF (Y2H) [PMID 17145710]; IKBKG (Y2H) [PMID 14743216, 17145710]; ARF6 (Y2H) [PMID 17145710]; GSTK1 (Y2H) [PMID 17145710, 17353931]; UBQLN4 (IP) [PMID 16713569]; HLA-B (Y2H) [PMID 17145710]; RAD23A (IP) [PMID 16713569]